MNXR179283: 2.1.1.64-RXN

Reaction: S-adenosyl-L-homocysteine + ubiquinone-9 = S-adenosyl-L-methionine + 3-demethylubiquinol-9
Not balanced or not checked.
EC numbers: 2.1.1.64 (3-demethylubiquinol 3-O-methyltransferase)

The same reaction in each source database:
- ModelSEED rxn30573 (2.1.1.64-RXN; reac_49): S-Adenosyl-L-methionine + 3-demethylubiquinol-9 = S-Adenosyl-homocysteine + 3 H+ + Ubiquinone-9
